# IKBKE-MAVS-TRAF3 complex

Organism: Homo sapiens
Source: CORUM
Cell line: A549 cells, infected with Sendai virus
Purification: anti bait coimmunoprecipitation
Reference: PMID 21200404

Subunits (3):
- MAVS (mitochondrial antiviral signaling protein): Mitochondrial antiviral-signaling protein
- IKBKE (inhibitor of nuclear factor kappa B kinase subunit epsilon): Inhibitor of nuclear factor kappa-B kinase subunit epsilon
- TRAF3 (TNF receptor associated factor 3): TNF receptor-associated factor 3

Synonyms: MAVS-TRAF3-IKKepsilon complex; MAVS-TRAF3-IKBKE complex
Functions: pattern recognition receptor signaling pathway; positive regulation of type I interferon production; RIG-I signaling pathway; response to dsRNA; innate immune response; defense response to virus
